Pathway figure: Visualization of the Nrf2-Keap1 pathway and antioxidant enzyme transcription
Paper: Antioxidant Role of Probiotics in Inflammation-Induced Colorectal Cancer. Sevag Hamamah, et al. Int J Mol Sci. 2024 Aug;25(16). PMC11354872, F1

Caption: Visualization of the Nrf2-Keap1 pathway and antioxidant enzyme transcription. Under oxidative stress, Nrf2 is phosphorylated and dissociates from Keap1. Phosphorylated Nrf2 then translocates to the nucleus where it binds to small musculoaponeurotic fibrosarcoma (sMAF), activating the antioxidant response element (ARE). This initiates antioxidant enzyme gene transcription including superoxide dismutase, catalase, glutathione peroxidase, glutathione-S-transferase, and heme-oxygenase 1. Conversely, under physiological conditions, Keap1 targets Nrf2 for proteasomal degradation, and antioxidant enzymatic transcription is not upregulated. Abbreviations: Nrf2, nuclear factor erythroid 2; Keap1, Kelch-like ECH-associated protein 1; ROS, reactive oxygen species; p-Nrf2; phosphorylated Nrf2; ARE, antioxidant response element; sMAF, small musculoaponeurotic fibrosarcoma
